Organism: Bacillus licheniformis (strain ATCC 14580 / DSM 13 / JCM 2505 / CCUG 7422 / NBRC 12200 / NCIMB 9375 / NCTC 10341 / NRRL NRS-1264 / Gibson 46)

Sub-pathway: CoA from (R)-pantothenate
Step 1 of 5: Type III pantothenate kinase, gene coaX (BLi00086), UniProt Q65PF1, EC 2.7.1.33
  (R)-pantothenate + ATP = (R)-4'-phosphopantothenate + ADP + H(+) [RHEA:16373]
  Cofactors: NH4(+), K(+)
  Location: Cytoplasm
  Evidence for the pathway: by sequence model
Step 4 of 5: Phosphopantetheine adenylyltransferase, gene coaD (BLi01719), UniProt Q65JZ9, EC 2.7.7.3
  (R)-4'-phosphopantetheine + ATP + H(+) = 3'-dephospho-CoA + diphosphate [RHEA:19801]
  Cofactors: Mg(2+)
  Location: Cytoplasm
  Function: Reversibly transfers an adenylyl group from ATP to 4'-phosphopantetheine, yielding dephospho-CoA (dPCoA) and pyrophosphate.
  Evidence for the pathway: by sequence model
Step 5 of 5: Dephospho-CoA kinase, gene coaE (BLi03054), UniProt Q65G95, EC 2.7.1.24
  3'-dephospho-CoA + ATP = ADP + CoA + H(+) [RHEA:18245]
  Location: Cytoplasm
  Evidence for the pathway: by sequence model

Pathway: coenzyme A biosynthesis (cofactor biosynthesis) in Bacillus licheniformis (strain ATCC 14580 / DSM 13 / JCM 2505 / CCUG 7422 / NBRC 12200 / NCIMB 9375 / NCTC 10341 / NRRL NRS-1264 / Gibson 46).
